Caption: Metabolic activation of B[a]P-7,8-trans-dihydrodiol by AKRs and ROS formation.
Paper: Evidence for the aldo-keto reductase pathway of polycyclic aromatic trans-dihydrodiol activation in human lung A549 cells. Jong-Heum Park, et al. Proc Natl Acad Sci U S A. 2008 May 13;105(19):6846-6851. PMC2383938, F1
Pathway figure: Metabolic activation of BP-7,8-trans-dihydrodiol by AKRs and ROS formation
